TGFB1: pathway-derived functional interactions
Reactome functional interaction network. Organism: Homo sapiens.

- TGFB1 acts on [activation, same complex, shared input] PPP1CA, SMAD2, SMAD3.
- TGFB1 acts on [activation, shared input] FKBP1A.
- TGFB1 acts on [activation] CBFB, MAPK1, MAPK3, NR2C2AP, RUNX3, SDC1, SMAD6, ZFHX3.
- TGFB1 acts on [catalysis, same complex, same reaction, shared input] TGFBR3.
- TGFB1 acts on [catalysis, same complex, shared input] RPS27A, UBA52, UBB, UBC.
- TGFB1 acts on [catalysis, same reaction, shared input] TGFB2.
- TGFB1 acts on and is acted on by [activation, catalysis, same complex, same reaction, shared input] TGFBR1.
- TGFB1 acts on and is acted on by [activation, expression control] SMAD4.
- TGFB1 acts on and is inhibited (-) by [activation, inhibition, same complex, same reaction, shared input] ENG.
- TGFB1 acts on and is inhibited (-) by [activation, inhibition, same complex, shared input] ARRB2.
- TGFB1 acts on and is inhibited (-) by [activation, inhibition] SRC, STAT1.
- TGFB1 inhibits (-) [inhibition, same complex, shared input] CAV1.
- TGFB1 inhibits (-) and is acted on by [activation, expression control, inhibition] CEBPA, CEBPB.
- TGFB1 inhibits (-) and is acted on by [activation, inhibition] ADIRF, CCNC, CDK19, CDK8, CEBPD, CREBBP, EBF1, FAM120B, HELZ2, IL2, KLF5, MED1, MED10, MED11, MED12, MED13, MED13L, MED14, MED15, MED16, MED17, MED18, MED19, MED20, MED21, MED22, MED23, MED24, MED25, MED26, MED27, MED28, MED29, MED30, MED31, MED4, MED6, MED7, MED8, MED9, NCOA1, NCOA2, NCOA3, PPARG, PPARGC1A, RXRA, SREBF1, SREBF2, STAT4, TBX21, THRAP3, ZNF467, ZNF638.
- TGFB1 is acted on by [activation, inhibition] EP300.
- TGFB1 is acted on by [activation, same complex, shared input] SMAD7.
- TGFB1 is acted on by [activation] PLG.
- TGFB1 is acted on by [catalysis, inhibition, same complex, same reaction, shared input] TGFBR2.
- TGFB1 is acted on by [catalysis] FURIN.
- TGFB1 is acted on by [expression control] CREB1, CTCF, EGR1, FOS, JUN, PPARA, RARA, SP1, SP3, USF1, USF2, WT1, ZBTB7A, ZNF263.
- TGFB1 is functionally linked, without direction, to [activation, inhibition] SMAD1, SMAD5, SMAD9.
- TGFB1 is functionally linked, without direction, to [same complex, same reaction, shared input] ACVRL1.
- TGFB1 is functionally linked, without direction, to [same complex, shared input] ARHGEF18, ARRB1, BAMBI, BGN, CDK4, CGN, CSNK2B, DCN, F11R, FMOD, GIPC1, ITGA8, ITGAV, ITGB1, ITGB3, ITGB5, ITGB6, ITGB8, LTBP1, LTBP3, LTBP4, NEDD4L, PARD3, PARD6A, PPP1CB, PPP1CC, PPP1R15A, PRKCZ, PSG1, RHOA, SDC2, SMURF1, SMURF2, STRAP, UCHL5, USP15, ZFYVE9.
- TGFB1 is functionally linked, without direction, to [same reaction] IL6, NFKB1, NR2F2, PRKACA, RELA, TNF, WNT1, WNT10B.